TRAP1 in Oxidative Stress and Neurodegeneration
TRAP1 in Oxidative Stress and Neurodegeneration. Inês Ramos Rego, et al. Antioxidants (Basel). 2021 Nov;10(11):1829. PMC8614808, F4

TRAP1 suggested extra-mitochondrial roles and proposed mechanisms. In endoplasmic reticulum (ER)-mitochondria interface, TRAP1 is associated with tat-binding protein 7 (TBP7), controlling ubiquitination and mitochondrial protein folding. In cytoplasm, TRAP1 binds to intracellular domain of tumor necrosis factor receptor-1 (TNFR1), thus interacting with tumor necrosis factor-α (TNF-α)/TNFR1 pathway. TNFR1 phosphorylates signal transducer and activator of transcription 3 (STAT3) that activates transcription factor E2F1. TRAP1 knockdown decreases phosphorylation of STAT3, which results in reduction of E2F1 and a downregulation of N-cadherin, responsible for adhesive and morphological properties of neuronal cells. Activation of selective stress-responsive protein RNA-like ER kinase (PERK), and phosphorylation of translation factor eukaryotic initiation factor-2α (eIF2α) block cap-dependent translation, thus reducing global protein synthesis in cell. TRAP1 knockdown decreases PERK and eIF2α phosphorylation, and expression of C/EBP homologous protein (CHOP).

Automatic matches of the figure's words to Homo sapiens gene names (unchecked): STAT3, TRAP1, E2F1, CDH2, EIF2A, ELF2, ATF4
